Pathway figure: Targeting Pink1-Parkin-Mediated Mitophagy for Treating Liver Injury
Paper: Targeting Pink1-Parkin-Mediated Mitophagy for Treating Liver Injury. Jessica A. Williams, et al. Pharmacol Res. ;102:264-269. PMC4684418, F1
Text mining of the figure suggests these Homo sapiens genes: USP8, USP15, USP30, PINK1, SIAH3, BAG4, HSPA1L

Caption: When mitochondria are damaged / depolarized, PINK1 is stabilized on the outer mitochondrial membrane where it auto-phosphorylates Ser228 and Ser402, signaling Parkin recruitment to the mitochondria. PINK1 phosphorylates Parkin at Ser65, likely causing a conformational change in Parkin so it can attach ubiquitin (UB) onto an outer mitochondrial membrane (OMM) substrate. PINK1 also acts as an UB kinase and phosphorylates UB on Ser65, increasing binding affinity of Parkin for UB and tethering it to the mitochondria. This becomes a feed-forward loop allowing for further Parkin recruitment to damaged mitochondria and increases Parkin E3 ligase activity to further increase ubiquitination of outer mitochondrial membrane proteins. Autophagy adaptor proteins, such as NDP52 and optineurin, can bind to ubiquitinated proteins on the mitochondria, resulting in autophagosome recruitment to damaged mitochondria and their eventual degradation in the lysosome. PINK1 can also directly recruit NDP52 and optineurin to mitochondria independent of Parkin to induce a low level of mitophagy. Potential targets for intervention for activation of this pathway are denoted by large red arrows and include: stabilization of PINK1 on the outer mitochondrial membrane or activation of its kinase activity, activation of USP8 to allow for mitochondrial translocation of Parkin, and inhibition of USP15 and / or USP30 to prevent deubiquitination of Parkin substrates, and activation of TOMM7 and HSPA1L or inactivation of SIAH3 and BAG4 to promote Parkin mitochondrial translocation. Other potential therapeutic options include inducing a conformational change in Parkin to allow it to remain in its active state, creating a mimetic of PINK1 to increase phosphorylation of Parkin, or upregulating Parkin-independent mitophagy pathways.
